Pathway: menaquinone biosynthesis
Organism: Salmonella gallinarum (strain 287/91 / NCTC 13346)

Class: Quinol/quinone metabolism

Member: o-succinylbenzoate synthase, gene menC (SG2335), UniProt B5RCD1, EC 4.2.1.113
  (1R,6R)-6-hydroxy-2-succinyl-cyclohexa-2,4-diene-1-carboxylate = 2-succinylbenzoate + H2O [RHEA:10196]
  Cofactors: a divalent metal cation
  Evidence for the pathway: by sequence model
Member: 2-succinyl-5-enolpyruvyl-6-hydroxy-3-cyclohexene-1-carboxylate synthase, gene menD (SG2338), UniProt B5RCD4, EC 2.2.1.9
  isochorismate + 2-oxoglutarate + H(+) = 5-enolpyruvoyl-6-hydroxy-2-succinyl-cyclohex-3-ene-1-carboxylate + CO2 [RHEA:25593]
  Cofactors: Mg(2+), Mn(2+), thiamine diphosphate
  Function: Catalyzes the thiamine diphosphate-dependent decarboxylation of 2-oxoglutarate and the subsequent addition of the resulting succinic semialdehyde-thiamine pyrophosphate anion to isochorismate to yield 2-succinyl-5-enolpyruvyl-6-hydroxy-3-cyclohexene-1-carboxylate (SEPHCHC).
  Evidence for the pathway: by sequence model
Member: 2-succinyl-6-hydroxy-2,4-cyclohexadiene-1-carboxylate synthase, gene menH (SG2337), UniProt B5RCD3, EC 4.2.99.20
  5-enolpyruvoyl-6-hydroxy-2-succinyl-cyclohex-3-ene-1-carboxylate = (1R,6R)-6-hydroxy-2-succinyl-cyclohexa-2,4-diene-1-carboxylate + pyruvate [RHEA:25597]
  Evidence for the pathway: by sequence model

Sub-pathway: menaquinol from 1,4-dihydroxy-2-naphthoate
Step 2 of 2: Ubiquinone/menaquinone biosynthesis C-methyltransferase UbiE, gene ubiE (SG3481), UniProt B5RFM8, EC 2.1.1.163, 2.1.1.201
  a 2-demethylmenaquinol + S-adenosyl-L-methionine = a menaquinol + S-adenosyl-L-homocysteine + H(+) [RHEA:42640]
  a 2-methoxy-6-(all-trans-polyprenyl)benzene-1,4-diol + S-adenosyl-L-methionine = a 5-methoxy-2-methyl-3-(all-trans-polyprenyl)benzene-1,4-diol + S-adenosyl-L-homocysteine + H(+) [RHEA:28286]
  Evidence for the pathway: by sequence model
